# NnrR regulon

Organism: Rhodopseudomonas palustris CGA009
Source: RegPrecise 3
Regulator type: Transcription factor
Regulation mode: activator
Size: 25 genes in 11 operons
Method: comparative genomics reconstruction; positions are relative to the first gene's start codon

Regulated operons:
Operon nirK-nirV
  Sites: CTTTGTCGCGCAACAACG at -190 (score 4.5); GCTTGTGCTGGGACAAAC at -84 (score 4.6)
  nirK (RPA4145): Copper-containing nitrite reductase (EC 1.7.2.1)
  nirV (RPA4146): Nitrite reductase accessory protein NirV
Operon nnrU
  Site: GGTTGACGCACGACAACG at -108 (score 4.1)
  nnrU (RPA1485): NnrU family protein, required for expression of nitric oxide and nitrite reductases (Nir and Nor)
Operon RPA1452
  Sites: CGTTGTGCCGCGACAAAC at -106 (score 4.7); GCTTGCGCCCCGACAAAC at -69 (score 4.4)
  RPA1452: bsl3211; hypothetical protein
Operon nnrS
  Site: GTTTGCGCTGGCACAACC at -89 (score 5)
  nnrS (RPA1486): NnrS protein involved in response to NO
Operon norE-norF
  Sites: GTTTGTCGGGGCGCAAGC at -86 (score 4.4); GTTTGTCGCGGCACAACG at -49 (score 4.7)
  norE (RPA1453): Nitric oxide reductase activation protein NorE
  norF (RPA1454): Nitric oxide reductase activation protein NorF
Operon nnrX-PF01136-PF01136
  Site: CTTTGATCAGGCGCAAAG at -67 (score 5.1)
  nnrX (RPA0932): Putative lipid carrier protein
  PF01136 (RPA0933): Putative protease
  PF01136 (RPA0934): Putative protease
Operon ubiD-ubiX
  Site: CTTTGCGCCTGATCAAAG at -66 (score 5.1)
  ubiD (RPA0931): 3-polyprenyl-4-hydroxybenzoate carboxy-lyase (EC 4.1.1.-)
  ubiX (RPA0930): 3-polyprenyl-4-hydroxybenzoate carboxy-lyase UbiX (EC 4.1.1.-)
Operon nnrR
  Site: ATTTGCGGTTCGGGAAAG at -229 (score 4.3)
  nnrR (RPA4143): Nitric oxide-responding transcriptional regulator NnrR, Crp family
Operon PF02915
  Site: ATTTGCGCCAGCGCAAAT at -57 (score 5)
  PF02915 (RPA2059): Rubrerythrin
Operon nosR-nosZ-nosD-nosF-nosY-nosL-nosX
  Site: ATTTGCGCTGGCGCAAAT at -128 (score 5)
  nosR (RPA2060): Nitrous oxide reductase maturation protein
  nosZ (RPA2061): Nitrous-oxide reductase (EC 1.7.99.6)
  nosD (RPA2062): Nitrous oxide reductase maturation protein NosD
  nosF (RPA2063): Nitrous oxide reductase maturation protein NosF (ATPase)
  nosY (RPA2064): Nitrous oxide reductase maturation transmembrane protein NosY
  nosL (RPA2065): Nitrous oxide reductase maturation protein, outer-membrane lipoprotein NosL
  nosX (RPA2066): Nitrous oxide reductase maturation periplasmic protein NosX
Operon norC-norB-norQ-norD
  Site: CGTTGAGCCAGCACAAAG at -101 (score 5)
  norC (RPA1455): Nitric-oxide reductase subunit C (EC 1.7.99.7)
  norB (RPA1456): Nitric-oxide reductase subunit B (EC 1.7.99.7)
  norQ (RPA1457): Nitric oxide reductase activation protein NorQ
  norD (RPA1458): Nitric oxide reductase activation protein NorD

Biological process: Denitrification
Effector: Nitric oxide
Regulator family: CRP
Regulator locus tag: RPA4143
Regulog: NnrR - Rhizobiales
